Signaling by FGFR2 IIIa TM

Organism: Homo sapiens
Source: Reactome R-HSA-8851708

Parent pathway: FGFR2 mutant receptor activation

A soluble truncated form of FGFR2 is aberrantly expressed in an Apert Syndrome mouse model and inhibits FGFR signaling in vitro and in vivo. This variant, termed FGFR IIIa TM, arises from an misspliced transcript that fuses exon 7 to exon 10 and that escapes nonsense-mediated decay. FGFR2 IIIa TM may inhibit signaling by sequestering FGF ligand and/or by forming nonfunctional heterodimers with full-length receptors at the cell surface (Wheldon et al, 2011).
PMID: 21355848

Steps in order:

1. Aberrant alternative splicing yields a secreted FGFR2 IIIa TM disease variant
A secreted truncated form of FGFR2 known as IIIa TM is produced and stable in a mouse model of Apert Syndrome. FGFR2 IIIa TM is formed from aberrant splicing of FGFR2 exon 7 (IIIa) into exon 10 (containing the transmembrane domain). In WT cells, this transcript is degraded by nonsense-mediated decay, but persists in the disease model by an unknown mechanism. FGFR IIIa TM modulates the binding of FGF1 to FGFR2 in vitro and negatively regulates FGFR2 signaling in vitro and in vivo (Wheldon et al, 2011).
capped, methylated pre-FGFR2 mRNA:CBC complex [nucleoplasm] -> FGFR2 IIIa TM [extracellular region]
Where:
  capped, methylated pre-FGFR2 mRNA:CBC complex = complex of Cap Binding Complex (CBC), capped, methylated FGFR2 nascent transcript, RNA Polymerase II (unphosphorylated):TFIIF complex
  Cap Binding Complex (CBC) = complex of NCBP2, NCBP1
  RNA Polymerase II (unphosphorylated):TFIIF complex = complex of TFIIF, RNA Polymerase II holoenzyme complex (unphosphorylated)
  TFIIF = complex of GTF2F2, GTF2F1
  RNA Polymerase II holoenzyme complex (unphosphorylated) = complex of POLR2J, POLR2G, POLR2H, POLR2E, POLR2L, POLR2B, POLR2K, POLR2I, POLR2D, POLR2A, POLR2C, POLR2F
PMID: 21355848
Followed by: step 2

2. FGFR2IIIa TM binds ligand and full length receptors to inhibit signaling
By BIAcore assay, FGFR2 IIIa TM has been shown to bind FGF1, and in the presence of chip-bound FGFR2b or 2c, to form an FGF1-dependent heterodimer. In COS cells stimulated with FGF2, expression of FGFR IIIa TM abrogates FGF signaling and stabilizes the full length receptors at the cell surface. Consistent with this, in vivo expression of FGFR2 IIIa TM abrogates expression of the FGFR target gene MKP3. These data support the idea that FGFR2 IIIa TM inhibits FGFR signaling by binding and sequestering ligand and/or forming non-functional heterodimers with full-length receptors (Wheldon et al, 2011).
FGFR2b, FGFR2c [plasma membrane] + FGFR2 IIIa TM [extracellular region] + FGF1,2 [extracellular region] + HS [extracellular region] -> FGFR2IIIa TM:FGF1,2:FGFR2b, FGFR2c [plasma membrane]
Where:
  FGFR2b, FGFR2c = any of FGFR2b, FGFR2c
  FGFR2b = any of FGFR2-3, FGFR2-18
  FGFR2c = any of FGFR2-1, FGFR2-5
  FGF1,2 = any of FGF1, FGF2(143-288)
  HS = heparan sulfate
  FGFR2IIIa TM:FGF1,2:FGFR2b, FGFR2c = complex of FGFR2b, FGFR2c, FGFR2 IIIa TM, FGF1,2, HS
PMID: 21355848

Genes (19): FGF1, FGF2, FGFR2, GTF2F1, GTF2F2, NCBP1, NCBP2, POLR2A, POLR2B, POLR2C, POLR2D, POLR2E, POLR2F, POLR2G, POLR2H, POLR2I, POLR2J, POLR2K, POLR2L